Kinetic measurements of one enzymatic reaction
Gallus gallus: unspecific monooxygenase (EC 1.14.14.1). Source: Effects of orally applied butyrate bolus on histone acetylation and cytochrome P450 enzyme activity in the liver of chicken - a randomized controlled trial (PMID 23336999).
  forward direction; tissue liver; pH 7.4, 37 °C; Km(Aniline) 0.00527 ± 0.00048 M, concentration(Aniline) 0 to 0.01 M, concentration(NADPH) 0.0005 M, Vmax 1.833e-06 ± 3.333e-07 mol s^-1 g^-1
  forward direction; tissue liver; pH 7.4, 37 °C; Vmax 2.5e-06 ± 6.667e-07 mol s^-1 g^-1, concentration(Aniline) 0 to 0.01 M, concentration(NADPH) 0.0005 M, Km(Aniline) 0.01225 ± 0.00436 M
  forward direction; tissue liver; pH 7.4, 37 °C; Vmax 2.167e-06 ± 5e-07 mol s^-1 g^-1, Km(Aniline) 0.00786 ± 0.00255 M, concentration(Aniline) 0 to 0.01 M, concentration(NADPH) 0.0005 M
  forward direction; tissue liver; pH 7.4, 37 °C; concentration(NADPH) 0.0005 M, concentration(Aniline) 0 to 0.01 M, Vmax 3.167e-06 ± 1.667e-07 mol s^-1 g^-1, Km(Aniline) 0.00327 ± 0.00045 M

Reaction: H+ + NADPH + O2 + Aniline <-> H2O + NADP+ + 4-Hydroxyaniline (SABIO-RK)
MetaNetX Reaction: MNXR172058